Thiopurine S-methyltransferase (gene TPMT, UniProt P51580, HMDBP00428, locus 6p22.3); also called Thiopurine methyltransferase

Organism: Homo sapiens
EC: 2.1.1.67
Location: Cytoplasm
General function: Involved in thiopurine S-methyltransferase activity
Specific function: Catalyzes the S-methylation of thiopurine drugs such as 6-mercaptopurine.
Domains: TPMT (PF05724)

Reactions:
S-Adenosylmethionine + a thiopurine = S-Adenosylhomocysteine + a thiopurine S-methylether (experimental data)
reaction R08236 (experimental data)
reaction R08239 (experimental data)
6-Thioguanosine monophosphate + S-Adenosylmethionine = 6-Methylthioguanosine monophosphate + S-Adenosylhomocysteine (experimental data; R08246)

Pathways:
Azathioprine Action Pathway (SMP00427); Drug metabolism - other enzymes (map00983); Mercaptopurine Action Pathway (SMP00428); Mercaptopurine Metabolism Pathway (SMP00609); Thioguanine Action Pathway (SMP00430)

Associated metabolites:
S-Adenosylmethionine; S-Adenosylhomocysteine; Bendroflumethiazide (PMID 8866635); Azathioprine (PMID 18506437); Mercaptopurine (PMID 15354273); Olsalazine (PMID 9357398, 12117866, 9780130, 14752016); Cefazolin (PMID 2865352, 12228189); 6-Methylmercaptopurine; 6-Thioinosine-5'-monophosphate; 6-Methylthiopurine 5'-monophosphate ribonucleotide; 6-Thioguanosine monophosphate; 6-Methylthioguanosine monophosphate

Gene Ontology:
Biological process: small molecule metabolic process; xenobiotic metabolic process; nucleobase-containing compound metabolic process
Cellular component: cytosol
Component: cell part; intracellular part; cytoplasm
Function: thiopurine s-methyltransferase activity; catalytic activity; transferase activity; transferase activity, transferring one-carbon groups; methyltransferase activity; s-methyltransferase activity
Molecular function: thiopurine S-methyltransferase activity
Process: metabolic process

References:
PMID 14574404, PMID 15489334, PMID 19608861, PMID 18669648, PMID 19690332, PMID 19413330, PMID 18318008, PMID 8316220, PMID 7628307, PMID 8561894, PMID 9453052, PMID 9246020, PMID 9711875, PMID 7862671, PMID 8644731, PMID 9336428, PMID 9177237, PMID 9931345, PMID 9931346, PMID 10208641, PMID 10751626, PMID 15819814, PMID 16476125, PMID 16789994